Increase, Oxidative Stress leads to Thyroid hormone synthesis, Decreased
Key event relationship 3274, AOP-Wiki
Upstream event: Increase, Oxidative Stress
Downstream event: Thyroid hormone synthesis, Decreased

Taxa (evidence): mammals (moderate)
Life stages: Adult (moderate)
Sex: Male (moderate)

Part of:
- Succinate dehydrogenase inhibition leading to increased insulin resistance through reduction in circulating thyroxine (AOP 457)
- AhR activation in the thyroid leading to Subsequent Adverse Neurodevelopmental Outcomes in Mammals (AOP 459)

Description:
Increases in oxidative stress in the thyroid gland in vivo and in thyroid cells or cell lines in vitro have been shown to cause detrimental change to multiple aspects of thyroid structure and function. Within this KER, evidence is collated that such changes could include reduction in thyroxine (T4) synthesis, with consequential reduction in T4 secretion into the blood.

Evidence collection:
A search of Pubmed was made for the following terms:
((thyroxine[Title] OR thyroid[Title]) AND "oxidative stress"[Title]) OR (thyroxine[Title/Abstract] AND ROS[Title/Abstract])
that retrieved 194 hits on 10/05/2023. The abstracts of these hits were individually inspected for any indication of reference to data relevant to the impact of oxidative stress on thyroid hormone synthesis/release (whether stimuatory, inhibitive or without effect). This inspection resulted in the identification of 33 publications for initial detailed investigation. These publications were reviewed in full, along with any citations within them that indicated further information regarding this KER - supportive or otherwise - could be found within them.

Weight of evidence:
Evidence is provided in terms of (i) the biological plausibility of the KER, and (ii) empirical evidence that supports, quantitatively or qualitatively, the manifestation of the relationship in mammals in vivo, or in mammalian ex vivo or in vitro systems.

Biological plausibility:
Increases in oxidative stress in the thyroid gland in vivo and in thyroid cells or cell lines in vitro have been shown to cause detrimental change to multiple aspects of thyroid structure and function, as is observed in a wide range of organs, tissues and cells or cell lines, and are implicaated in the aetiology of numerous thyroid disorders, including the development of thyroid nodules, Hashimoto's thyroiditis, Graves disease and thyroid cancer (see Kochman et al (2021) and Macvanin et al (2023) for overviews).
Given that one of the major functions of the thyroid is to generate thyroxine (along with its structural analogue triiodothyronine (T3)), it is plausible that cellular dysfunction can lead to a reduction in the synthesis of T4 and T3.

Empirical evidence:
Male albino rats treated with 3mg/kg carbon tetrachloride (CCL4) intraperitonally (ip) on two occasions 3 days apart showed significantly reduced serum triiodithyronine (T3) and thyroxine (T4) and increase in TSH. Thyroid weight, and relative thyroid weight increased, as did thyroidal DNA damage. Follicular colloid was depleted, blood thyroidal blood vessels were congested and follicular cells showed hyperplasia. Thyroidal glutathione (GSH) decreased, but thyroidal TBARS (thiobarbituric acid reactive substances), hydrogen peroxide (H2O2) and nitrites increased. Protein content of thyroid 12000g supernatant decreased. Catalase and peroxidase activities and superoxide dismutase specific activities were significantly reduced, as were the specific activities of glutathione transferase, glutathione reductase, glutathione peroxidase and quinone reductase. The specific activity of gamma-glutamyl transferase, an enzyme of the glutathione cycle, involved in the synthesis of glutathione, was increased. The decrease in glutathione, and the increases in TBARS and H2O2 demonstrate an increase in oxidative stress, supported by the observation of increased DNA damage. The enzyme changes observed could be contributory factors in that oxidative stress increase. The histological observations indicate significant changes in thyroidal form and function, potentially leading to a decrease in net T4 synthesis and secretion. All observed and measured changes were mitigated by administration of a methanolic extract of Sonchus asper, an effect hypothesised to be mediated by anti-oxidant compounds (sesquiterpene lactone alkaloids, ascorbic acid and carotenoids) in the plant. Most effects were mitigated in a dose-dependent manner (using 100 or 200mg/kg of extract administered orally). Sonchus asper extract given alone did not significantly effect any of the biochemical measurements or histological observations (Khan 2012).
Male Sprague-Dawley rats treated with DEHP (250, 500, 750mg/kg/day)for 30 days showed a decrease in plasma total free and total triiodothyronine (fT3 and tT3), free and total thyroxine (fT4 and tT4) and thyrotropin releasing hormone (TRH), with unchanged levels of plasma TSH. Histological assessment of the thyroid showed dose-dependent increases in the number of follicular cells and reduction in the follicular cavity volume. Ultrastructural changes observed with TEM included changes to nucleus, dilation of the RER and appearance of vacuoles. Reactive oxygen species (ROS) were generated in the liver. In vitro, Nthy-ori 3-1 cells treated with 400µM for 24hours showed an increase in ROS generation over controls that was largely diminished by the presence of 1mM N-acetyl cycteine, a ROS scavenger (Ye et al, 2017).
Male Wistar rats treated with the synthetic pyrethroid insecticide lambda-cyhalothrin (α-cyano-3-phenoxy -benzyl-3-(2-chloro-3, 3,3-trifluoro-1-propenyl)-2, 2-dimethylcyclopropanecarboxylate, LCT) at 0.79mg/kg (1% of the LD50) for 3 days/week for 4 weeks for a total study duration of 30 days showed significant decreases in plasma T3 and T4 and a significant increase in TSH. Investigations of the thyroid in treated rats showed multiple structural, biochemical and pathological alterations, including degeneration of thyroid follicles; reduction in periodic acid-Schiff staining in colloid and mercury bromophenol blue staining in colloid and follicular cells indicating, respectively, reduction in carbohydrate-containing macromolecules and protein content; reduction of mean follicular diameter from 35µm to 23µm; statistically significant increases in measures of DNA damage (tail length and percent of DNA damaged) determined in the comet assay. Statistical increases in plasma malondialdehyde (MDA, a marker of reactive oxygen species (ROS) activity), superoxide dismutase and catalase indicate an increase in the body burden of ROS caused by LCT treatment (Al-Amoudi et al, 2018). All of these changes were ameliorated by co-administration of ginger extract with LCT, an effect ascribed to the anti-oxidant propeties of compounds in the ginger extract.
Male albino rats treated with 200mg/kg/day bisphenol A (BPA) orally for 35 days showed significant increase in serum TSH and decrease in T3 and T4 compared to control animals. Thyroid weight, but not body weight was significantly reduced. Markers of increased oxidative stress or damage in the thyroid include inreased malondialdehyde concentration, DNA damage (increased tail length and moment, and increased % damaged DNA in the comet assay) and decreased reduced glutathione concentration. Thyroidal gene or protein expression changes included increased induction of myeloperoxidase, decrease in nuclear factor erythroid-derived 2-like 2 (Nrf-2) gene expression and protein concentration and haem-oxygenase 1 (HO-1) expression, and increase in inducible nitric oxide synthase (iNOS) compared to control. mRNA levels of TSHR, TPO and NIS were all reduced. Histological evaluation of the thyroid revealed BPA-induced congestion of capillaries, increased lymphocyte infiltration, increase in variability of follicle size and marked decrease in colloid content compared to control animals. Nearly all effects were wholly or partially ameliorated by co-administration of ginger extract (Mohammed et al, 2020).
Male Wistar rates exposed to PCB118 for 13 weeks showed a dose-dependent decrease in plasma free triiodothyronine (fT3), plasma free thyroxine (fT4) and increase in plasma thyroid stimulating hormone (TSH) over doses of 0,10,100 and 1000µg/kg/day. Thyroids from treated rats, and FRTL-5 cells treated with a range of concentrations up to 25nM showed histological and biochemical signs of disruption, and evidence for generation of reactive oxygen species (Xu et al, 2022).
These compounds have been shown to generate reactive oxygen species or oxidative stress in vivo (Amjad et al, 2020; Mondal and Bandyopadhyay, 2023; Unsal et al, 2020; Wang et al, 2023; Yang et al, 2020).

Uncertainties and inconsistencies:
The bulk of the empirical evidence described above supports the view that administration of high doses of certain xenobiotics (e.g. bisphenol A, CCL4, DEHP, lambda-cyhalothrin) in vivo results in oxidative stress in the thyroid, frequently with clear histological evidence of structural disruption, including loss of colloidal material, and hypothyroidism; namely reduced plasma concentrations of T3 and T4, and elevated plasma TSH. These compounds are, though, well documented as generators of reactive oxygen species or oxidative stress. Similarly, though, several of the compounds are documented as stimulators of T4 clearance. Furthermore, the relatively long-term duration of the studies, and the high doses used, raises the possibility that any changes in T4 secretion rate are consequences of thyroidal changes brought about by other mechanisms, rather than direct response increased oxidative stress in the thyroid: the thyroidal oxidative stress observed could be a consequence of thyroidal damage, without, itself, necessarily being a cause of reduced T4 synthesis. As a result, the observed changes in plasma T4 concentration could be a consequence of contributions from:
- Increased T4 clearance and/or
- Reduced T4 synthesis and secretion:
- Arising from increase in oxidative stress, and/or
- Arising from other mechanisms that may cause an increase in oxidative stress.
The balance between these contributions can be expected to differ between compounds. Further evidence regarding timings and the chain of events is necessary to determine cause and effect, and the balance of these contributions for different compounds.
In contrast to the empirical evidence presented above, treatment of female wistar rats with 40mg/kg/day bisphenol A for 15 days led to an increase in total T3 of 33% over controls, despite evidence for increase in thyroidal reactive oxygen species (specifically H2O2), reduction in radioactive iodine uptake, and detrimental histological changes in the thyroid gland, including loss of follicular colloid (da Silva et al, 2018).

References:
Al-Amoudi, W.M. (2018), "Toxic effects of lambda-cyalothrin on the rat thyroid: involvement of oxidative stress and ameliorative effect of ginger extract", Toxicology Reports, Vol 5, pp 728-736.
Amjad, S. et al (2020), "Role of antioxidants in alleviating bisphenol A toxicity", Biomolecules, Vol 10, 1105.
da Silva, M.M. et al (2018), "Bisphenol A increases hydrigen peroxide generation by thyrocytes both in vivo and in vitro", Endocrine Connections, Vol 7, pp 1196-1207.
Khan, R.A. (2012), "Protective effects of Sonchus asper (L.) Hill, (Asteraceae) against CCl4-induced oxidative stress in the thyroid tissue of rats", BMC Complementary and Alternative Medicine, Vol 12, 181.
Kochman, J. et al (2012), "The influence of oxidative stress on thyroid diseases", Antioxidants, Vol 10, 1442.
Macvanin, M.T. et al (2023), "The protective role of nutritional antioxidants against oxidative stress in thyorid disorders", Frontiers in Endocrinology, Vol 13, 1092837.
Mohammed, E.T. et al (2020), "Ginger extract ameliorates bisphenol A (BPA)-induced disruption in thyroid hormones synthesis and metabolism: involvement of Nr-2/HO-1 pathway", Science of the Total Environment, Vol 73, 134664.
Mondal, S. and Bandyopadhyay, A. (2023), "From oxidative imbalance to compromised standard sperm parameters: toxicological aspects of phthalate esters on spermatozoa", Environmental Toxicology and Pharmacology, Vol 98, 104085.
Unsal, V. et al (2020), "Toxicity of carbon tetrachloride, free radicals and role of antioxidants", Research in Environmental Health, Vol 36, pp279-295.
Wang, Q.-Y. et al (2023), "2,3',4,4',5-Pentachlorophenol induces mitochondria-dependent apoptosis mediated by AhR/Cyp1a1 in mouse germ cells", Journal of Hazard Materials, Vol 445, 130457.
Xu, W. et al (2022), "2,3’,4,4’,5-Pentachlorobiphenyl induced thyroid dysfunction by increasing mitochondrial oxidative stress", The Journal of Toxicological Sciences, Vol 47, pp 555-565.
Yang, C. et al (2020), "Mediation of oxidative stress toxicity induced by pyrethroid pesticides in fish", Comp Biochem Physiol C Toxicol Pharmacol., Vol 234, 108758.
Ye, H. et al (2017), "Di2-ethylhexyl phthalate disrupts thyroid hormone homeostasis through activating the Ras/Akt/TRHr pathway and inducing hepatic enzymes", Scientific Reports, Vol 7, 40153.